iEcDH1_1363: Lysine metabolism
Organism: Escherichia coli DH1
3 reactions and 3 genes.
The model file names no subsystems; reactions are grouped by the subsystem or pathway that their identifiers have in BiGG, VMH, KEGG or MetaCyc, so a group may be only a fragment of its pathway.

1. Piperideine dehydrogenase (PPRDNDH), EC 1.5.1
   2 H2O + NAD+ + Piperideine -> 5-Aminopentanoate + H+ + NADH  (cytosol)
   Genes: EcDH1_0580

2. Glutarate-semialdehyde:NAD+ oxidoreductase (OXPTNDH), EC 1.2.1.20
   H2O + NAD+ + 5-Oxopentanoate <-> Glutarate + 2 H+ + NADH  (cytosol)
   Genes: EcDH1_1022

3. Glutaryl-CoA synthetase (GLCOAS), EC 6.2.1.6
   ATP + CoA + Glutarate -> ADP + Glutaryl-CoA mitochondria + Phosphate  (cytosol)
   Genes: EcDH1_2907

Genes: EcDH1_0580, EcDH1_1022, EcDH1_2907